# gL+UBA52
Organism: Homo sapiens
Identifier: complex of P03212_P62987

Regulation collected from pathway and interaction resources:
1. ADRM1+PSMA1+PSMA2+PSMA3+PSMA4+PSMA5+PSMA6+PSMA7+PSMB1+PSMB2+PSMB3+PSMB4+PSMB5+PSMB6+PSMB7+PSMC1+PSMC2+PSMC3+PSMC4+PSMC5+PSMC6+PSMD1+PSMD11+PSMD12+PSMD13+PSMD14+PSMD2+PSMD3+PSMD4+PSMD6+PSMD7+PSMD8+SEM1 complex inhibits gL+UBA52 [SIGNOR; PMID 15571818]